Type: protein
Organism: Homo sapiens

Curated causal relations that act on it:
GDNF (Glial cell line-derived neurotrophic factor) increases the expression of [this protein] by transcriptional regulation (indirect).
  Evidence (PMID 15212950; Rattus norvegicus, neural stem cell): We characterize the network of 43 genes induced by GDNF overproduction of neuronal progenitor cells (ST14A), which mainly regulate migration and differentiation of neuronal progenitor cells.Laminin, Mpl3, Alcam, Bin1, Id1, Id2, Id3, neuregulin1, the ephrinB2-receptor, neuritin, focal adhesion kinase (FAK), Tc10, Pdpk1, clusterin, GTP-cyclooxygenase1, and follistatin are genes up-regulated by GDNF overexpression.

Regulated entity: NRG1
Identifier: Q02297
Protein name: Pro-neuregulin-1, membrane-bound isoform